Organism: Mus musculus
Source: CellChatDB v2

Ligand -> receptor pairs (+ joins subunits):
- Il1a -> Il1r1+Il1rap (secreted signaling; KEGG: mmu04060)
- Il1b -> Il1r1+Il1rap (secreted signaling; KEGG: mmu04060)
- Il36a -> Il1rl2+Il1rap (secreted signaling; KEGG: mmu04060)
- Il36b -> Il1rl2+Il1rap (secreted signaling; KEGG: mmu04060)
- Il36g -> Il1rl2+Il1rap (secreted signaling; KEGG: mmu04060)
- Il1f10 -> Il1rl2+Il1rap (secreted signaling; KEGG: mmu04060)
- Il18 -> Il18r1+Il18rap (secreted signaling; KEGG: mmu04060)
- Il33 -> Il1rl1+Il1rap (secreted signaling; KEGG: mmu04060)

Soluble antagonists: Il1rn, Il36rn
Co-inhibitory receptors: Il1r2
Ligand-side genes: Il18 (Interleukin-18); Il1a (Interleukin-1 alpha); Il1b (Interleukin-1 beta); Il1f10 (Interleukin-1 family member 10); Il33 (Interleukin-33); Il36a (Interleukin-36 alpha); Il36b (Interleukin-36 beta); Il36g (Interleukin-36 gamma)
Receptor genes: Il18r1 (Interleukin-18 receptor 1); Il18rap (Interleukin-18 receptor accessory protein); Il1r1 (Interleukin-1 receptor type 1); Il1rap (Interleukin-1 receptor accessory protein); Il1rl1 (Interleukin-1 receptor-like 1); Il1rl2 (Interleukin-1 receptor-like 2)

Signalling family: IL1 signalling